Compound: Norerythrostachaldine
KEGG compound C08701

Properties:
- Formula: C23H37NO5
- Exact mass: 407.2672
- Mol weight: 407.54

Classification:
- Phytochemical compounds > Alkaloids > Alkaloids derived by amination reactions > Terpenoid alkaloids

Cross-references:
- CAS: 55729-25-4
- PubChem: 10894
- ChEBI: 7626
- KNApSAcK: C00001657
- NIKKAJI: J13.554B
